DDX53 (Homo sapiens): relations recorded in Comparative Toxicogenomics Database

DDX53 is affected by Resveratrol [PMID 23557933]; benzo[a]pyrene [PMID 27901495].